Ccl20 (MGI:MGI:1329031)
GO-CAM causal activity model. Organism: Mus musculus.

Annotated activities:
- Ccl20 has cytokine activity [PMID 9862452]
- Ccl20 acts causally upstream of or within positive regulation of T cell migration [PMID 23620790]
- Ccl20 has protein binding; input Ccr6 [PMID 9862452]